Protein lipoylation via endogenous pathway in Shigella boydii serotype 18 (strain CDC 3083-94 / BS512)

Class: Protein modification

Sub-pathway: protein N(6)-(lipoyl)lysine from octanoyl-[acyl-carrier-protein]
Step 1 of 2: Octanoyltransferase, gene lipB (SbBS512_E0621), UniProt B2TU88, EC 2.3.1.181
  octanoyl-[ACP] + L-lysyl-[protein] = N(6)-octanoyl-L-lysyl-[protein] + holo-[ACP] + H(+) [RHEA:17665]
  Location: Cytoplasm
  Function: Catalyzes the transfer of endogenously produced octanoic acid from octanoyl-acyl-carrier-protein onto the lipoyl domains of lipoate-dependent enzymes. Lipoyl-ACP can also act as a substrate although octanoyl-ACP is likely to be the physiological substrate.
  Evidence for the pathway: by sequence model
Step 2 of 2: Lipoyl synthase, gene lipA (SbBS512_E0542), UniProt B2TTI9, EC 2.8.1.8
  [[Fe-S] cluster scaffold protein carrying a second [4Fe-4S](2+) cluster] + N(6)-octanoyl-L-lysyl-[protein] + 2 oxidized [2Fe-2S]-[ferredoxin] + 2 S-adenosyl-L-methionine + 4 H(+) = [[Fe-S] cluster scaffold protein] + N(6)-[(R)-dihydrolipoyl]-L-lysyl-[protein] + 4 Fe(3+) + 2 hydrogen sulfide + 2 5'-deoxyadenosine + 2 L-methionine + 2 reduced [2Fe-2S]-[ferredoxin] [RHEA:16585]
  Cofactors: [4Fe-4S] cluster
  Location: Cytoplasm
  Function: Catalyzes the radical-mediated insertion of two sulfur atoms into the C-6 and C-8 positions of the octanoyl moiety bound to the lipoyl domains of lipoate-dependent enzymes, thereby converting the octanoylated domains into lipoylated derivatives.
  Evidence for the pathway: by sequence model
